Reaction: H2O + 2-Aminobenzoyl-SVTLQSG-Tyr(NO2)-R <-> SG-Tyr(NO2)-R + 2-Aminobenzoyl-SVTLQ (SABIO-RK)

SARS coronavirus: SARS coronavirus main proteinase (EC 3.4.22.69), 1a (P0C6U8), rep (P0C6X7). Source: High-throughput screening identifies inhibitors of the SARS coronavirus main proteinase (PMID 15489171).
  - 2-Aminobenzoyl-SVTLQSG-Tyr(NO2)-R + H2O => 2-Aminobenzoyl-SVTLQ + SG-Tyr(NO2)-R; rate law Michaelis-Menten; recombinant; pH 8, 22 °C; concentration(unknown compound) 1e-06 M, kcat 0.01683 ± 0.0015 s^-1, Km(2-Aminobenzoyl-SVTLQSG-Tyr(NO2)-R) 0.00082 ± 0.00013 M, kcat/Km(2-Aminobenzoyl-SVTLQSG-Tyr(NO2)-R) 20 ± 3.333 M^-1 s^-1, concentration(2-Aminobenzoyl-SVTLQSG-Tyr(NO2)-R) 1.6e-05 to 0.001 M
  - H2O + 2-Aminobenzoyl-SVTLQSG-Tyr(NO2)-R => 2-Aminobenzoyl-SVTLQ + SG-Tyr(NO2)-R; inhibited by 5-Chloropyridin-3-yl thiophene-2-carboxylate
  - 2-Aminobenzoyl-SVTLQSG-Tyr(NO2)-R + H2O => 2-Aminobenzoyl-SVTLQ + SG-Tyr(NO2)-R; inhibited by 2-(4-Aminophenyl)-6-methyl-1,3-benzothiazole-7-sulfonic acid
  - 2-Aminobenzoyl-SVTLQSG-Tyr(NO2)-R + H2O => 2-Aminobenzoyl-SVTLQ + SG-Tyr(NO2)-R; inhibited by Methyl 4-hydroxy-6-(trifluoromethyl)furo[2,3-b]pyridine-2-carboxylate
  - 2-Aminobenzoyl-SVTLQSG-Tyr(NO2)-R + H2O => 2-Aminobenzoyl-SVTLQ + SG-Tyr(NO2)-R; inhibited by 3,4-Dichloro-2-[2-(5-chloro-3-methyl-benzothiophen-2-yl)-2-oxo-ethyl]-2H-furan-5-one
SARS coronavirus: SARS coronavirus main proteinase (EC 3.4.22.69), rep (P0C6X7), 1a (P0C6U8). Source: High-throughput screening identifies inhibitors of the SARS coronavirus main proteinase (PMID 15489171).
  - H2O + 2-Aminobenzoyl-SVTLQSG-Tyr(NO2)-R => 2-Aminobenzoyl-SVTLQ + SG-Tyr(NO2)-R; inhibited by Bis[1,3]thiazolo[4,5-b:5',4'-e]pyridine-2,6-diamine
  values for wildtype 3CLpro (aa 3241-3546), N-terminal His-tag, pH 8.0, 22.0 °C: Km(2-Aminobenzoyl-SVTLQSG-Tyr(NO2)-R) 0.00082 M, kcat(2-Aminobenzoyl-SVTLQSG-Tyr(NO2)-R) 0.01683 s^-1, kcat/Km(2-Aminobenzoyl-SVTLQSG-Tyr(NO2)-R) 20 M^-1 s^-1